EC 2.7.1.11: 6-phosphofructokinase (BRENDA) (part 6 of 15)
Reaction: ATP + D-fructose 6-phosphate = ADP + D-fructose 1,6-bisphosphate

Inhibitors (-) (continued):
- ATP (2 mM, 50% inhibition of cytosolic PFK at pH 8.0, 5 mM, 50% inhibition of plastid PFK at pH 8.0); Cucumis sativus [Cawood 1988b]
- ATP (7.5 mM, 98% inhibition; fructose 2,6-bisphosphate partially reverses inhibition); Rana temporaria [Krause 1990]
- ATP (ADP partially reverses inhibition); Klebsiella aerogenes [Bloxham 1973]
- ATP (ADP partially reverses inhibition; cAMP partially reverses inhibition; fructose 1,6-bisphosphate partially reverses inhibition; phosphate and AMP partially reverse inhibition); Mus musculus [Bloxham 1973]
- ATP (ADP partially reverses inhibition; fructose 6-phosphate partially reverses inhibition; phosphate and AMP partially reverse inhibition); Mus musculus [Ui 1982]
- ATP (NaF and limited proteolysis protect from inhibition); Saccharomyces cerevisiae [Stellwagen 1975]
- ATP (above 0.05 mM, inhibition is more pronounced at pH 6.6 but occurs also at pH 8.0, inhibition is reversed by equivalent amounts of AMP); Ascaris suum [Harris 1982]
- ATP (above 0.2 mM, inhibition is alleviated by Mg2+; free form); Monoraphidium minutum [Botha 1990]
- ATP (above 0.25 mM in the absence of MgCl2; free form); Oceanimonas doudoroffii [Baumann 1975]
- ATP (above 0.5 mM); Auxenochlorella pyrenoidosa [Kelly 1985]
- ATP (above 1 mM at 0.33 mM fructose 6-phosphate and 2 mM Mg2+, inhibition at a Mg/ATP ratio below 2; ADP partially reverses inhibition; fructose 6-phosphate partially reverses inhibition; Mg2+ partially reverses inhibition); Klebsiella aerogenes [Sapico 1969]
- ATP (above 1 mM, inhibition is relieved by Mg2+; free form); Solanum lycopersicum [Isaac 1986]
- ATP (allosteric inhibition by high ATP concentrations. The inhibitory effects of high ATP concentration can be reversed by D-fructose 2,6-bisphosphate and AMP); Teladorsagia circumcincta [Walker 2012]
- ATP (at alkaline pH; mechanism); Escherichia coli [Zheng 1992]
- ATP (at high concentrations); Lymantria dispar, Cucumis sativus, Bombus atratus [Valaitis 1992, Cawood 1988a, Leite 1988]
- ATP (at physiological concentration; at physiological pH, the enzyme is allosterically inhibited by near-physiological concentrations of its co-substrate ATP, which induces cooperativity, i.e. reduces the affinity for the substrate fructose 6-phosphate. Inhibition by ATP is reinforced by citrate and H+); Sus scrofa [Kamp 2007]
- ATP (cAMP partially reverses inhibition; fructose 6-phosphate partially reverses inhibition; pH-dependent inhibition; phosphate and AMP partially reverse inhibition); Platichthys flesus [Sand 1981]
- ATP (competitive); Thermococcus kodakarensis [Shakir 2020]
- ATP (complete inhibition at 10 mM); Sparus aurata [Mediavilla 2008]
- ATP (cytosolic isoenzyme is more sensitive to inhibition at pH 8.0 than pH 7.2, Mg2+ alleviates inhibition); Cucumis sativus [Botha 1988]
- ATP (free form); Spinacia oleracea [Hausler 1989b]
- ATP (fructose 1,6-bisphosphate partially reverses inhibition; phosphate and AMP partially reverse inhibition); Rattus norvegicus [Bloxham 1973]
- ATP (fructose 2,6-bisphosphate partially reverses inhibition; phosphate and AMP partially reverse inhibition); Locusta migratoria [Beinhauer 1987]
- ATP (fructose 6-phosphate partially reverses inhibition); Ascaris suum [Hofer 1982]
- ATP (in contrast to the native PFK1 enzyme, the 49 kDa PFK1 fragment is highly sensitive to ATP inhibition (5fold lower activity at the 1 mM ATP than at the 0.1 mM concentration)); Aspergillus niger [Capuder 2009]
- ATP (in the absence of AMP and fructose 2,6-bisphosphate); Kluyveromyces lactis [Bar 1997]
- ATP (inhibition above 0.08 mM); Citrus x paradisi [Van Praag 1999]
- ATP (inhibition of M-type PFK above 0.1 mM); Homo sapiens [Durante 1995]
- ATP (inhibition of fructose 1-phosphate phosphorylation above 0.08 mM ATP); Escherichia coli [Wang 2001]
- ATP (inhibition of plastid PFK above 5 mM at pH 8.0 and above 0.5 mM at pH 7.2); Ricinus communis [Knowles 1990]
- ATP (lower inhibition at pH 6.6 compared to pH 7.2); Schizosaccharomyces pombe [Reuter 2000]
- ATP (millimolar inhibitor); Homo sapiens [Brueser 2012b]
- ATP (muscle PFK, strong inhibition at pH 7.1, weak inhibition at pH 7.6-8.5, not inhibited at pH 9.0); Oryctolagus cuniculus [Bloxham 1973]
- ATP (nearly complete inhibition at 5 mM ATP); Canis lupus familiaris [Kanai 2019a]
- ATP (pH-dependent inhibition); Rattus norvegicus [Ozawa 1985]
- ATP (potentiates inhibitory action of citrate); Sparus aurata [Mediavilla 2007]
- ATP (strong inhibition above 1 mM, at 2.5 mM Mg2+); Dunaliella marina [Kombrink 1982]
- ATP (substrate inhibition); Ricinus communis [Garland 1980]
- ATP (synergistic with citrate); Aspergillus niger [Habison 1983]
- ATP (the inhibition of enzyme activity by ATP (above 1 mM) is abolished in the presence of calmodulin); Oryctolagus cuniculus [Marinho-Carvalho 2009]
- aurintricarboxylic acid; Oryctolagus cuniculus [Malina 2014]
- aurintricarboxylic acid (0.0002 mM, 50% inhibition at pH 7.3, reversed by addition of allosteric activators, i.e., fructose 2,6-bisphosphate or AMP, no inhibition at pH 8.0); Oryctolagus cuniculus [McCune 1989]
- Ca2+; Bombus atratus [Leite 1988]
- Ca2+ (competitive vs. Mg2+); Bacillus licheniformis [Marschke 1982]
- Ca2+ (depending upon total Mg2+-concentration, kinetics, cytosolic isozyme); Spinacia oleracea [Hausler 1989b]
- cAMP; Lactiplantibacillus plantarum [Bloxham 1973]
- cis-aconitate (brain, not heart); Rattus norvegicus [Bloxham 1973]
- citrate; Triticum aestivum, Camelus dromedarius, Dunaliella marina, Bacillus licheniformis, Saccharomyces cerevisiae, Mus musculus, Sparus aurata, Austromegabalanus psittacus, Oryctolagus cuniculus, Canis lupus familiaris [Mahajan 1992, Khoja 1987, Kombrink 1982, Marschke 1982, Stellwagen 1975, Gunasekera 1999, Mediavilla 2007, Simpfendoerfer 2006, Marinho-Carvalho 2009, Kanai 2019a]
- citrate (0.12 mM, 50% inhibition); Oncorhynchus mykiss [Su 1992]
- citrate (0.23 and 0.17 mM mM, 50% inhibition at 20° and 6°C, respectively, normoxic turtles, 0.3 mM, 50% inhibition at 20°C and 6°C, anoxic turtles); Trachemys scripta [Brooks 1990]
- citrate (10 mM, 60% inhibition); Musa acuminata [Surendranathan 1990]
- citrate (10 mM, approx. 30% inhibition); Vigna mungo [Ashihara 1984]
- citrate (2 mM, complete inhibition); Monoraphidium minutum [Botha 1990]
- citrate (50% inhibition below 0.25 mM); Oryctolagus cuniculus [Li 1999]
- citrate (activates the enzyme in the absence of phosphate and inhibits the enzyme in the presence of phosphate); Methanococcus maripaludis [Yu 1994]
- citrate (almost complete inhibition at 1 mM citrate in the absence of D-fructose 2,6-bisphosphate); Sparus aurata [Mediavilla 2008]
- citrate (at pH 7.6, not at pH 8.4); Rattus norvegicus [Ozawa 1985]
- citrate (cAMP, ADP or fructose 1,6-bisphosphate restore activity); Trypanosoma brucei, Apis mellifera, Crassostrea virginica, Ascaris suum, Saccharomyces cerevisiae, Calliphoridae, Locusta migratoria, Rhodotorula glutinis, Klebsiella aerogenes, Escherichia coli, Oceanimonas doudoroffii [Cronin 1985, Wegener 1986, Storey 1982, Harris 1982, Hofmann 1982, Beinhauer 1987, Zeidan 1981, Sapico 1969, Kemerer 1975, Baumann 1975]
- citrate (inhibition of M- and C-type PFK in pancreatic beta-cells); Rattus norvegicus [Yaney 1995]
- citrate (isoenzyme PFK2); Escherichia coli [Kotlarz 1982]
- citrate (mild inhibitory effects, but only at concentrations exceeding 2 mM); Teladorsagia circumcincta [Walker 2012]
- citrate (presence of 12 mM Mg2+ relieves inhibition completely); Citrus x paradisi [Van Praag 1999]
- citrate (strong inhibition); Arthrobacter crystallopoietes, Bos taurus, Brassica oleracea var. gemmifera, Clostridium pasteurianum, Daucus carota, Dictyostelium discoideum, Escherichia coli, Fasciola hepatica, Gallus gallus, Glutamicibacter nicotianae, Homo sapiens, Klebsiella aerogenes, Lacticaseibacillus casei, Lactiplantibacillus plantarum, Mus musculus, Neurospora crassa, Oryctolagus cuniculus, Ovis aries, Pisum sativum, Saccharomyces cerevisiae, Thermus thermophilus, Zea mays [Bloxham 1973]
- citrate (strong inhibition; synergistic with ATP; synergistic with NH4+; synergistic with phosphate and AMP); Aspergillus niger [Habison 1983]
- citrate (strong inhibition; synergistic with phosphate and AMP); Rattus norvegicus [Bloxham 1973]
- citrate (strong inhibition; weak inhibition); Fasciola hepatica, Ovis aries [Kamemoto 1987]
- citrate (the native 85000 Da enzyme is moderately inhibited by citrate, the 49000 Da shorter fragment of PFK1 proves to be completely resistant to inhibition by citrate); Aspergillus niger [Mlakar 2006]
- citrate (weak inhibition); Lymantria dispar, Ascaris suum, Homo sapiens [Valaitis 1992, Hofer 1982, Layzer 1975]
- citrate (when 5 mM of citrate is added a moderate reduction for about 1020% is recorded in the homogenate of TE22 and TE23 strain, while in A158 strain much stronger reduction of PFK1 specific activity, for approximately 40% is observed); Aspergillus niger [Capuder 2009]
- citrate (with glucose 1,6-bisphosphate or fructose 1,6-bisphosphate as activator); Rana temporaria [Krause 1990]
- Cl-; Solanum lycopersicum [Isaac 1982]
- clotrimazole (clotrimazole alone induces dimerization of the enzyme reducing the population of tetramers, which is not observed when calmodulin is also present. Since PFK dimers are less active than tetramers, this can explain the inhibitory effect of clotrimazole); Oryctolagus cuniculus [Zancan 2007]
- CTP; Klebsiella aerogenes [Sapico 1969]
- CTP (free form, Mg2+ relieves); Solanum lycopersicum [Isaac 1986]
- Cu2+; Clostridium pasteurianum [Gottschalk 1982]
- Cu2+ (0.001 mM, 28% inhibition); Thermotoga maritima [Ding 2001]
- Cu2+ (1 mM, 52.4% inhibition); Aeropyrum pernix [Ronimus 2001]
- D-fructose 1,6-bisphosphate; Clostridium pasteurianum, Dictyostelium discoideum [Bloxham 1973, Gottschalk 1982]
- D-fructose 1,6-bisphosphate (0.02 mM, 50% inhibition at 100 mM fructose 6-phosphate in the absence of fructose 2,6-bisphosphate, inhibition is reversed by fructose 2,6-bisphosphate); Apis mellifera [Beinhauer 1987]
- D-fructose 1,6-bisphosphate (0.02 mM, 50% inhibition in the presence of physiological concentrations of ATP, AMP, phosphate and fructose 6-phosphate); Apis mellifera [Wegener 1986]
- D-fructose 1,6-bisphosphate (5 mM, 25% inhibition); Lactococcus lactis [Fordyce 1982]
- D-fructose 1,6-bisphosphate (in the absence of fructose 2,6-bisphosphate); Locusta migratoria [Beinhauer 1987]
- D-fructose 1,6-bisphosphate (product inhibition); Triticum aestivum [Mahajan 1992]
- D-Fructose 1-phosphate; Arthrobacter crystallopoietes, Bos taurus, Brassica oleracea var. gemmifera, Clostridium pasteurianum, Daucus carota, Dictyostelium discoideum, Escherichia coli, Fasciola hepatica, Gallus gallus, Glutamicibacter nicotianae, Homo sapiens, Klebsiella aerogenes, Lacticaseibacillus casei, Lactiplantibacillus plantarum, Mus musculus, Neurospora crassa, Oryctolagus cuniculus, Ovis aries, Pisum sativum, Rattus norvegicus, Saccharomyces cerevisiae, Thermus thermophilus, Zea mays [Bloxham 1973]
- D-fructose 6-phosphate (inhibition occurs at low concentrations of fructose 6-phosphate); Escherichia coli [Cabrera 2011]
- D-Glucose 1,6-bisphosphate (0.08 mM, 50% inhibition in the presence of physiological concentrations of ATP, AMP, phosphate and fructose 6-phosphate, inhibition is relieved by 50% by 0.008 mM fructose 2,6-bisphosphate); Apis mellifera [Wegener 1986]
- D-Glucose 1,6-bisphosphate (in the absence of fructose 2,6-bisphosphate); Apis mellifera [Beinhauer 1987]
- D-glucose 6-phosphate (weak inhibition); Dunaliella marina [Kombrink 1982]
- diphosphate; Spinacia oleracea [Hausler 1989a]
- diphosphate (0.1 mM, 80% inhibition, nucleotide diphosphates, i.e. ADP, GDP or TDP, partially alleviate inhibition); Thermotoga maritima [Ding 2001]
- diphosphate (1 mM and 4 mM, 20% and 50% inhibition in the presence of 5 mM fructose 6-phosphate and 5 mM Mg2+); Amycolatopsis methanolica [Alves 2001]
- diphosphate (1 mM, 21% inhibition); Aeropyrum pernix [Ronimus 2001]
- diphosphate (inactivates under assay conditions); Bacillus licheniformis [Marschke 1982]
- Dithionitrobenzoic acid (0.06 mM, 80% inhibition of PFK III, reversed by 2-mercaptoethanol, dithiothreitol or reduced glutathione); Musa acuminata [Surendranathan 1990]
- EDTA (5 mM, complete loss of activity); Thermococcus kodakarensis [Shakir 2020]
- fructose 6-phosphate; Thermus thermophilus [McGresham 2014]
- GDP (1 mM, 46% inhibition); Aeropyrum pernix [Ronimus 2001]
- GDP (activates the enzyme in the absence of phosphate and inhibits the enzyme in the presence of phosphate); Methanococcus maripaludis [Yu 1994]
- GTP; Tetrahymena pyriformis, Klebsiella aerogenes [Royt 1981, Sapico 1969]
- GTP (free form, Mg2+ relieves); Solanum lycopersicum [Isaac 1986]
- GTP (plastid, not cytosolic, isozyme); Cucumis sativus [Cawood 1988b]
- Hg2+; Clostridium pasteurianum [Gottschalk 1982]
- isocitrate (brain, not heart); Rattus norvegicus [Bloxham 1973]
- isocitrate (competitive inhibition); Citrus x paradisi [Van Praag 1999]
- isocitrate (mild inhibitory effects, but only at concentrations exceeding 2 mM); Teladorsagia circumcincta [Walker 2012]
- K+; Spinacia oleracea [Hausler 1989a]
- K+ (about 30% residual activity of 30 nM PFK-1 in the presence of 0.2 M K+); Bos taurus, Oryctolagus cuniculus [Russell 2009]
- K+ (at high concentrations, ATP reverses); Mus musculus [Ui 1982]
- KCl (100 mM, 50% inhibition); Aeropyrum pernix [Hansen 2001]
- KCl (inhibits above 50 mM); Methanococcus maripaludis [Yu 1994]
- Lactate; Oryctolagus cuniculus [Marinho-Carvalho 2009]
- Lactate dehydrogenase (lactate dehydrogenase suspended in 3.2 M ammonium sulfate inhibits 30 nM PFK-1 resulting in a more than 50% inhibition of activity); Bos taurus, Oryctolagus cuniculus [Russell 2009]
- Li+ (weak); Lactococcus lactis [Fordyce 1982]
- Li2CO3 (about 75% residual activity at 20 mM, about 40% residual activity at 40 mM, about 10% residual activity at 100 mM, less than 3% residual activity at 200 mM); Oryctolagus cuniculus [Russell 2010]
- Li2SO4 (about 55% residual activity at 100 mM, about 30% residual activity at 200 mM); Oryctolagus cuniculus [Russell 2010]
- linoleoyl-CoA; Oryctolagus cuniculus [Jenkins 2011]
- lithium acetate (about 80% residual activity in the presence of 0.009 mM lithium acetate); Oryctolagus cuniculus [Russell 2010]
- malate (2 mM, 92% inhibition); Monoraphidium minutum [Botha 1990]
- malate (competitive inhibition); Citrus x paradisi [Van Praag 1999]
- malate (kidney cortex, brain, not heart); Rattus norvegicus [Bloxham 1973]
- malate (mild inhibitory effects, but only at concentrations exceeding 2 mM); Teladorsagia circumcincta [Walker 2012]
- Maleic anhydride (muscle and heart enzymes, mechanism); Mus musculus, Oryctolagus cuniculus, Rattus norvegicus [Bloxham 1973]
- Mg2+ (brain enzyme, at high concentrations); Mus musculus, Oryctolagus cuniculus, Rattus norvegicus [Bloxham 1973]
- Mg2+ (free form, citrate reverses, independent of MgATP-concentration, kinetics, cytosolic isozyme); Spinacia oleracea [Hausler 1989b]
- MgADP- (addition of MgADP has little effect the specific activity of the enzyme, but diminishes the homotropic cooperativity of fructose 6-phosphate binding, reducing the Hill numbers from 1.6 to 1); Thermus thermophilus [McGresham 2014]
- MgATP2-; Saccharomyces cerevisiae, Rana temporaria, Geobacillus stearothermophilus [Hofmann 1982, Krause 1990, Byrnes 1994]
- MgATP2- (cytosolic isozyme); Cucumis sativus [Botha 1988]
- MgATP2- (inhibition occurs at high concentrations of MgATP2-); Escherichia coli [Cabrera 2011]
- Na+ (about 70% residual activity of 30 nM PFK-1 in the presence of 0.2 M Na+); Bos taurus, Oryctolagus cuniculus [Russell 2009]
- Na+ (weak); Lactococcus lactis [Fordyce 1982]
- NaCl (1 M, 50% inhibition); Aeropyrum pernix [Hansen 2001]
- NaCl (above 50 mM); Sporolactobacillus inulinus [Zheng 2017]
- NH4+ (about 40% residual activity of 30 nM PFK-1 in the presence of 0.2 M NH4+); Bos taurus, Oryctolagus cuniculus [Russell 2009]
- NH4+ (muscle PFK, weak, at high concentrations, activation at very low concentrations); Oryctolagus cuniculus [Bloxham 1973]
- Ni2+; Clostridium pasteurianum [Gottschalk 1982]
- NO2-; Solanum lycopersicum [Isaac 1982]
- NO3-; Solanum lycopersicum [Isaac 1982]
- nucleoside triphosphate; Cucumis sativus [Cawood 1988b]
- nucleoside triphosphate (at a Mg/NTP ratio below 2); Klebsiella aerogenes [Sapico 1969]
- nucleoside triphosphate (free form, pH-dependent); Spinacia oleracea [Hausler 1989b]
- oleoyl-CoA; Oryctolagus cuniculus [Jenkins 2011]
- p-Chloromercurisulfonic acid (0.025 mM, 80% inhibition of PFK III, reversed by 2-mercaptoethanol, dithiothreitol or reduced glutathione); Musa acuminata [Surendranathan 1990]
- palmitoyl-CoA; Oryctolagus cuniculus [Malina 2014]
- palmitoyl-CoA (low micromolar inhibitor, MgAMP and MgADP but not MgATP protect the enzyme against inhibition by palmitoyl-CoA. Acyl-protein thioesterase-1 reverses palmitoyl-CoA-mediated enzyme inhibition); Oryctolagus cuniculus [Jenkins 2011]
- palmitoylcarnitine-CoA; Oryctolagus cuniculus [Jenkins 2011]
- phosphatase (dephosphorylation inactivates); Fasciola hepatica, Ovis aries [Kamemoto 1987]
- phosphate (10 mM, 50% inhibition); Lactococcus lactis [Fordyce 1982]
- phosphate (25 mM, 50% and 57% inhibition of PFK-1 at pH 6.6 and pH 7.2, respectively); Schizosaccharomyces pombe [Reuter 2000]
- phosphate (above 5 mM; kinetics; the enzyme is both activated and inhibited by phosphate, depending on fructose 6-phosphate/phosphate-ratio); Dunaliella marina [Kombrink 1982]
- phosphate (inhibition at 10-100 mM, concentrations at 1- 5 mM relieve the influence of other inhibitors such as phosphoenolpyruvate); Auxenochlorella pyrenoidosa [Kelly 1985]
- phosphate (slight inhibition; slight inhibition; slight inhibition); Spinacia oleracea [Winkler 2007]
- phosphate (weak); Vigna mungo [Ashihara 1984]
- phosphoenolpyruvate; Escherichia coli, Mus musculus, Rattus norvegicus, Triticum aestivum, Platichthys flesus, Aspergillus niger, Oceanimonas doudoroffii, Sporolactobacillus inulinus [Bloxham 1973, Mahajan 1992, Sand 1981, Kotlarz 1982, Habison 1983, Baumann 1975, Sanchez-Martinez 1997, Cabrera 2011, Zheng 2017]
- phosphoenolpyruvate (0.0023 mM and 0.0009 mM, 50% inhibition of PFK I and PFK II respectively, phosphate relieves from inhibition); Musa acuminata [Turner 2003]
- phosphoenolpyruvate (0.04 mM and 0.05 mM, 50% inhibition of plastid PFK at pH 8.0 and pH 7.2, respectively; most potent inhibitor); Cucumis sativus [Cawood 1988b]
- phosphoenolpyruvate (0.05 mM, 50% inhibition of plastid PFK); Ricinus communis [Knowles 1990]
- phosphoenolpyruvate (0.1 mM and 10 mM, allosteric inhibition, almost completely reversed by 2.5 mM ADP); Thermotoga maritima [Hansen 2002]
- phosphoenolpyruvate (0.1 mM, 50% inhibition at low pH; phosphate relieves); Auxenochlorella pyrenoidosa [Kelly 1985]
- phosphoenolpyruvate (0.22 mM, 50% inhibition of cytosolic PFK in the presence of 1 mM fructose 6-phosphate, phosphate relives inhibition); Spinacia oleracea [Hausler 1989a]
- phosphoenolpyruvate (0.59 mM, 50% inhibition); Oncorhynchus mykiss [Su 1992]
- phosphoenolpyruvate (1 mM, approx. 75% inhibition); Vigna mungo [Ashihara 1984]
- phosphoenolpyruvate (1 mM, complete inhibition, 0.08 mM, 50% inhibition; inhibition kinetic; phosphate relieves); Dunaliella marina [Kombrink 1982]
- phosphoenolpyruvate (2 mM, complete inhibition; inhibition kinetic); Monoraphidium minutum [Botha 1990]
- phosphoenolpyruvate (5 mM; 64% inhibition); Lactococcus lactis [Fordyce 1982]
- phosphoenolpyruvate (I153V mutation has a substantial positive impact on the magnitude of inhibition by phosphoenolpyruvate); Geobacillus stearothermophilus [Whitaker 2016]
- phosphoenolpyruvate (about 30% inhibition at 5 mM); Sparus aurata [Mediavilla 2008]
- phosphoenolpyruvate (addition leads to a decease in fructose 6-phosphate binding affinity and in heterotropically induced homotropic cooperativity in fructose 6-phosphate binding, the Hill numbers increase from 1.6 to above 2.5 without decrease in specific activity); Thermus thermophilus [McGresham 2014]
- phosphoenolpyruvate (at pH 7.6, not at pH 8.4); Rattus norvegicus [Ozawa 1985]
- phosphoenolpyruvate (effective inhibition at 0.005-0.02 mM, fructose 6-phosphate relieves inhibition; most potent inhibitor); Bacillus licheniformis [Marschke 1982]
- phosphoenolpyruvate (feedback inhibition); Escherichia coli [Kemerer 1975]
- phosphoenolpyruvate (inhibition kinetic); Trypanosoma brucei [Cronin 1985]
- phosphoenolpyruvate (inhibition of mammary gland PFK); Mus musculus [Sanchez-Martinez 1997]
- phosphoenolpyruvate (mixed inhibition); Sparus aurata [Mediavilla 2007]

References:
[Bloxham 1973] Bloxham, D.P.; Lardy, H.A. Phosphofructokinase (1973), The Enzymes, 3rd Ed. (Boyer, P. D. , ed. ), 8, 239-278.
[Mahajan 1992] Mahajan, R.; Singh, R. Properties of ATP-dependent phosphofructokinase from endosperm of developing wheat (Triticum aestivum L.) grains (1992), J. Plant Biochem. Biotechnol., 1, 45-48.
[Valaitis 1992] Valaitis, A.P.; Kemp, R.G. Molecular characterization of 6-phosphofructo-1-kinase purified from Lymantria dispar (1992), Insect Biochem. Mol. Biol., 22, 481-489.
[Botha 1988] Botha, F.C.; Cawood, M.C.; Small, J.G.C. Kinetic properties of the ATP-dependent phosphofructokinase isoenzymes from cucumber seeds (1988), Plant Cell Physiol., 29, 415-421.
[Cawood 1988a] Cawood, M.C.; Botha, F.C.; Small, J.G.C. Molecular properties of the ATP:D-fructose-6-phosphate 1-phosphotransferase isoenzymes from Cucumis sativus (1988), Plant Cell Physiol., 29, 195-199.
[Khoja 1987] Khoja, S.M.; Rizk, A.M.; Abulgasim, A.O. The purification, characterization and regulatory properties of liver phosphofructokinase in the Arabian one-humped camel (Camelus dromedarius) (1987), Comp. Biochem. Physiol. B, 87, 335-340.
[Ozawa 1985] Ozawa, K. Purification and kinetic properties of phosphofructokinase from dental pulps of rat incisors (1985), Arch. Oral Biol., 30, 577-582.
[Kelly 1985] Kelly, G.J.; Mukherjee, U.; Holtum, J.A.M.; Latzko, E. Purification, kinetics and regulatory properties of phosphofructokinase from Chlorella pyrenoidosa (1985), Plant Cell Physiol., 26, 301-307.
[Sand 1981] Sand, O. Kinetic properties of phosphofructokinase from the flounder (Platichtys flesus L.) (1981), Comp. Biochem. Physiol. B, 69, 435-443.
[Isaac 1986] Isaac, J.E.; Rhodes, M.J.C. Phosphofructokinase from Lycopersicon esculentum fruits-I. Kinetic properties in relation to its substrates (1986), Phytochemistry, 25, 339-343.
[Isaac 1982] Isaac, J.E.; Rhodes, M.J.C. Purification and properties of phosphofructokinase from fruits of Lycopersicon esculentum (1982), Phytochemistry, 21, 1553-1556.
[Ashihara 1984] Ashihara, H.; Stupavska, S. Comparison of activities and properties of pyrophosphate- and adenosine triphosphate-dependent phosphofructokinases of black gram (Phaseolus mungo) seeds (1984), J. Plant Physiol., 116, 241-252.
[Knowles 1990] Knowles, V.L.; Greyson, M.F.; Dennis, D.T. Characterization of ATP-dependnet fructose 6-phosphate 1-phosphotransferase isozymes from leaf and endosperm tissues of Ricinus communis (1990), Plant Physiol., 92, 155-159.
[Surendranathan 1990] Surendranathan, K.K.; Iyer, M.G.; Nair, P.M. Characterization of a monomeric phosphofructokinase from banana-role of magnesium on its regulation (1990), Plant Sci., 72, 27-35.
[Cawood 1988b] Cawood, M.E.; Botha, F.C.; Small, J.G.C. Properties of the phosphofructokinase isoenzymes from germinating cucumber seeds (1988), J. Plant Physiol., 132, 204-209.
[Garland 1980] Garland, W.J.; Dennis, D.T. Plastid and cytosolic phosphofructokinase from the developing endosperm of Ricinus communis. I. Separation, purification, and initial characterization of the isozymes (1980), Arch. Biochem. Biophys., 204, 302-309.
[Hausler 1989a] Hausler, R.E.; Holtum, J.A.M.; Latzko, E. Cytosolic phosphofructokinase from spinach leaves: 1. Purification and regulation by magnesium and phosphate (1989), Plant Physiol., 90, 1498-1505.
[Hausler 1989b] Hausler, R.E.; Holtum, J.A.M.; Latzko, E. Cytosolic phosphofructokinase from spinach leaves: 2. The roles of magnesium and ATP (1989), Plant Physiol., 90, 1506-1512.
[Kombrink 1982] Kombrink, E.; Wober, G. Chloroplast phosphofructokinase in the green alga, Dunaliella marina: partial purification and kinetic and regulatory properties (1982), Arch. Biochem. Biophys., 213, 602-619.
[Botha 1990] Botha, F.C.; Turpin, D.H. Molecular, kinetic, and immunological properties of the 6-phosphofructokinase from the green alga Selenastrum minutum (1990), Plant Physiol., 93, 871-879.
[Royt 1981] Royt, P.W. Partial characterization and inactivation of membrane-bound phosphofructokinase from Tetrahymena pyriformis (1981), Biochim. Biophys. Acta, 657, 138-152.
[Cronin 1985] Cronin, C.N.; Tipton, K.F. Purification and regulatory properties of phosphofructokinase from Trypanosoma (Trypanozoon) brucei brucei (1985), Biochem. J., 227, 113-124.
[Hofer 1982] Hofer, H.W.; Allen, B.L.; Kaeini, M.R.; Pette, D.; Harris, B.G. Phosphofructokinase from Ascaris suum. Regulatory kinetic studies and activity near physiological conditions (1982), J. Biol. Chem., 257, 3801-3806.
[Kamemoto 1987] Kamemoto, E.S.; Iltzsch, M.H.; Lan, L.; Mansour, T.E. Phosphofructokinase from Fasciola hepatica: activation by phosphorylation and other regulatory properties distinct from the mammalian enzyme (1987), Arch. Biochem. Biophys., 258, 101-111.
[Leite 1988] Leite, A.; Neto, J.A.; Leyton, J.F.; Crivellaro, O.; El-Dorry, H.A. Phosphofructokinase from bumblebee flight muscle. Molecular and catalytic properties and role of the enzyme in regulation of the fructose 6-phosphate/fructose 1,6-bisphosphate cycle (1988), J. Biol. Chem., 263, 17527-17533.
[Wegener 1986] Wegener, G.; Schmidt, H.; Leech, A.R.; Newsholme, E.A. Antagonistic effects of hexose 1,6-bisphosphates and fructose 2,6-bisphosphate on the activity of 6-phosphofructokinase purified from honey-bee flight muscle (1986), Biochem. J., 236, 925-928.
[Ui 1982] Ui, M.; Sumi, T. Phosphofructokinase from Ehrlich ascites tumor (1982), Methods Enzymol., 90, 35-38.
[Storey 1982] Storey, K.B. Phosphofructokinase from oyster adductor muscle (1982), Methods Enzymol., 90, 39-44.
[Harris 1982] Harris, b.G.; Starling, J.A.; Hofer, H.W. Phosphofructokinase from Ascaris suum muscle (1982), Methods Enzymol., 90, 44-49.
[Hofmann 1982] Hofmann, E.; Kopperschläger, G. Phosphofructokinase from yeast (1982), Methods Enzymol., 90, 49-60.
[Kotlarz 1982] Kotlarz, D.; Buc, H. Phosphofructokinases from Escherichia coli (1982), Methods Enzymol., 90, 60-70.
[Marschke 1982] Marschke, C.K.; Bernlohr, R.W. Phosphofructokinase from Bacillus licheniformis (1982), Methods Enzymol., 90, 70-77.
[Fordyce 1982] Fordyce, A.M.; Moore, C.H.; Pritchard, G.G. Phosphofructokinase from Streptococcus lactis (1982), Methods Enzymol., 90, 77-82.
[Gottschalk 1982] Gottschalk, G.; von Hugo, H. Phosphofructokinase from Clostridium pasteurianum (1982), Methods Enzymol., 90, 82-87.
[Stellwagen 1975] Stellwagen, E.; Wilgus, H. Phosphofructokinase from rabbit skeletal muscle (1975), Methods Enzymol., 42C, 78-85.
[McCune 1989] McCune, S.A.; Foe, L.G.; Kemp, R.G.; Jurin, R.R. Aurintricarboxylic acid is a potent inhibitor of phosphofructokinase (1989), Biochem. J., 259, 925-927.
[Su 1992] Su, Y.; Storey, K.B. Phosphofructokinase from white muscle of the rainbow trout, Oncorhynchus mykiss: purification and properties (1992), Biochim. Biophys. Acta, 1160, 301-308.
[Krause 1990] Krause, U.; Wegener, G. 6-Phosphofructokinase from frog skeletal muscle: purification and properties (1990), Biochem. Soc. Trans., 18, 592-593.
[Brooks 1990] Brooks, S.P.J.; Storey, K.B. Phosphofructokinase from a vertebrate facultative anaerobe: effects of temperature and anoxia on the kinetic parameters of the purified enzyme from turtle white muscle (1990), Biochim. Biophys. Acta, 1037, 161-164.
[Beinhauer 1987] Beinhauer, I.; Klee, A.; Schmist, H.; Wegener, G.; Newsholme, E.A. Properties of 6-phosphofructokinase from insect flight muscle (1987), Biochem. Soc. Trans., 15, 378-379.
[Habison 1983] Habison, A.; Kubicek, C.P.; Röhr, M. Partial purification and regulatory properties of phosphofructokinase from Aspergillus niger (1983), Biochem. J., 209, 669-676.
[Zeidan 1981] Zeidan, H.M. Purification and characterization of phosphofructokinase from Rhodotorula glutinis (1981), Biochem. Biophys. Res. Commun., 100, 681-687.
[Sapico 1969] Sapico, V.; Anderson, R.L. D-fructose 1-phosphate kinase and D-fructose 6-phosphate kinase from Aerobacter aerogenes. A comparative study of regulatory properties (1969), J. Biol. Chem., 244, 6280-6288.
[Byrnes 1994] Byrnes, M.; Zhu, X.; Younathan, E.S.; Chang, S.H. Kinetic characteristics of phosphofructokinase from Bacillus stearothermophilus: MgATP nonallosterically inhibits the enzyme (1994), Biochemistry, 33, 3424-3431.
[Kemerer 1975] Kemerer, V.F.; Griffin, C.C.; Brand, L. Phosphofructokinase from Escherichia coli (1975), Methods Enzymol., 42C, 91-98.
[Layzer 1975] Layzer, R.B. Phosphofructokinase from human erythrocytes (1975), Methods Enzymol., 42C, 110-115.
[Zheng 1992] Zheng, R.L.; Kemp, R.G. The mechanism of ATP inhibition of wild type and mutant phosphofructo-1-kinase from Escherichia coli (1992), J. Biol. Chem., 267, 23640-23645.
[Baumann 1975] Baumann, L.; Baumann, P. Catabolism of D-fructose and D-ribose by Pseudomonas doudoroffii. II. Properties of 1-phosphofructokinase and 6-phosphofructokinase (1975), Arch. Microbiol., 105, 241-248.
[Yaney 1995] Yaney, G.C.; Schultz, V.; Cunningham, B.A.; Dunaway, G.A.; Corkey, B.E.; Tornheim, K. Phosphofructokinase isozymes in pancreatic islets and clonal beta-cells (INS-1) (1995), Diabetes, 44, 1285-1289.
[Durante 1995] Durante, P.; Raleigh, X.; Gomez, M.E.; Campos, G.; Ryder, E. Isozyme analysis of human normal polymorphonuclear leukocyte phosphofructokinase (1995), Biochem. Biophys. Res. Commun., 216, 898-905.
[Bar 1997] Bar, J.; Schellenberger, W.; Kopperschlager, G. Purification and characterization of phosphofructokinase from the yeast Kluyveromyces lactis (1997), Yeast, 13, 1309-1317.
[Sanchez-Martinez 1997] Sanchez-Martinez, C.; Aragon, J.J. Analysis of phosphofructokinase subunits and isozymes in ascites tumor cells and its original tissue, murine mammary gland (1997), FEBS Lett., 409, 86-90.
[Van Praag 1999] Van Praag, E.; Zehavi, U.; Goren, R. Kinetic properties of ATP-dependent phosphofructokinase from grapefruit juice sacs: effect of TCA cycle intermediates (1999), Biochem. Mol. Biol. Int., 47, 749-756.
[Gunasekera 1999] Gunasekera, D.; Kemp, R.G. Cloning, sequencing, expression, and purification of the C isozyme of mouse phosphofructokinase (1999), Protein Expr. Purif., 16, 448-453.
[Ding 2001] Ding, Y.H.R.; Ronimus, R.S.; Morgan, H.W. Thermotoga maritima phosphofructokinases: expression and characterization of two unique enzymes (2001), J. Bacteriol., 183, 791-794.
[Alves 2001] Alves, A.M.; Euverink, G.J.; Santos, H.; Dijkhuizen, L. Different physiological roles of ATP- and PP(i)-dependent phosphofructokinase isoenzymes in the methylotrophic actinomycete Amycolatopsis methanolica (2001), J. Bacteriol., 183, 7231-7240.
[Hansen 2001] Hansen, T.; Schonheit, P. Sequence, expression, and characterization of the first archaeal ATP-dependent 6-phosphofructokinase, a non-allosteric enzyme related to the phosphofructokinase-B sugar kinase family, from the hyperthermophilic crenarchaeote Aeropyrum pernix (2001), Arch. Microbiol., 177, 62-69.
[Hansen 2002] Hansen, T.; Musfeldt, M.; Schonheit, P. ATP-dependent 6-phosphofructokinase from the hyperthermophilic bacterium Thermotoga maritima: characterization of an extremely thermophilic, allosterically regulated enzyme (2002), Arch. Microbiol., 177, 401-409.
[Turner 2003] Turner, W.L.; Plaxton, W.C. Purification and characterization of pyrophosphate- and ATP-dependent phosphofructokinases from banana fruit (2003), Planta, 217, 113-121.
[Li 1999] Li, Y.; Rivera, D.; Ru, W.; Gunasekera, D.; Kemp, R.G. Identification of allosteric sites in rabbit phosphofructo-1-kinase (1999), Biochemistry, 38, 16407-16412.
[Reuter 2000] Reuter, R.; Naumann, M.; Bar, J.; Haferburg, D.; Kopperschlager, G. Purification, molecular and kinetic characterization of phosphofructokinase-1 from the yeast Schizosaccharomyces pombe: evidence for an unusual subunit composition (2000), Yeast, 16, 1273-1285.
[Wang 2001] Wang, X.; Kemp, R.G. Reaction path of phosphofructo-1-kinase is altered by mutagenesis and alternative substrates (2001), Biochemistry, 40, 3938-3942.
[Mlakar 2006] Mlakar, T.; Legisa, M. citrate inhibition-resistant form of 6-phosphofructo-1-kinase from Aspergillus niger (2006), Appl. Environ. Microbiol., 72, 4515-4521.
[Zancan 2007] Zancan, P.; Rosas, A.O.; Marcondes, M.C.; Marinho-Carvalho, M.M.; Sola-Penna, M. Clotrimazole inhibits and modulates heterologous association of the key glycolytic enzyme 6-phosphofructo-1-kinase (2007), Biochem. Pharmacol., 73, 1520-1527.
[Mediavilla 2007] Mediavilla, D.; Meton, I.; Baanante, I.V. Purification and kinetic properties of 6-phosphofructo-1-kinase from gilthead sea bream muscle (2007), Biochim. Biophys. Acta, 1770, 706-715.
[Simpfendoerfer 2006] Simpfendoerfer, R.W.; Oelckers, K.B.; Lopez, D.A. Phosphofructokinase from muscle of the marine giant barnacle Austromegabalanus psittacus: Kinetic characterization and effect of in vitro phosphorylation (2006), Comp. Biochem. Physiol. C, 142C, 382-389.
[Winkler 2007] Winkler, C.; Delvos, B.; Martin, W.; Henze, K. Purification, microsequencing and cloning of spinach ATP-dependent phosphofructokinase link sequence and function for the plant enzyme (2007), FEBS J., 274, 429-438.
[Kamp 2007] Kamp, G.; Schmidt, H.; Stypa, H.; Feiden, S.; Mahling, C.; Wegener, G. Regulatory properties of 6-phosphofructokinase and control of glycolysis in boar spermatozoa (2007), Reproduction, 133, 29-40.
[Marinho-Carvalho 2009] Marinho-Carvalho, M.M.; Costa-Mattos, P.V.; Spitz, G.A.; Zancan, P.; Sola-Penna, M. Calmodulin upregulates skeletal muscle 6-phosphofructo-1-kinase reversing the inhibitory effects of allosteric modulators (2009), Biochim. Biophys. Acta, 1794, 1175-1180.
[Mediavilla 2008] Mediavilla, D.; Meton, I.; Baanante, I.V. Purification and kinetic characterization of 6-phosphofructo-1-kinase from the liver of gilthead sea bream (Sparus aurata) (2008), J. Biochem., 144, 235-244.
[Capuder 2009] Capuder, M.; Solar, T.; Bencina, M.; Legisa, M. Highly active, citrate inhibition resistant form of Aspergillus niger 6-phosphofructo-1-kinase encoded by a modified pfkA gene (2009), J. Biotechnol., 144, 51-57.
[Russell 2009] Russell, P.; Williams, A.; Marquez, K.; Hua, T.; Ehya, F.; Hardamon, C.; Tallman, T.; Valdez, P. Effect of ammonium, sodium, and potassium ions on rabbit muscle phosphofructokinase-1 and adenylate kinase activities (2009), J. Enzyme Inhib. Med. Chem., 24, 930-936.
[Walker 2012] Walker, L.R.; Simcock, D.C.; Pedley, K.C.; Simpson, H.V.; Brown, S. The kinetics and regulation of phosphofructokinase from Teladorsagia circumcincta (2012), Exp. Parasitol., 130, 348-353.
[Jenkins 2011] Jenkins, C.M.; Yang, J.; Sims, H.F.; Gross, R.W. Reversible high affinity inhibition of phosphofructokinase-1 by acyl-CoA: a mechanism integrating glycolytic flux with lipid metabolism (2011), J. Biol. Chem., 286, 11937-11950.
[Cabrera 2011] Cabrera, R.; Baez, M.; Pereira, H.M.; Caniuguir, A.; Garratt, R.C.; Babul, J. The crystal complex of phosphofructokinase-2 of Escherichia coli with fructose-6-phosphate: Kinetic and structural analysis of the allosteric ATP inhibition (2011), J. Biol. Chem., 286, 5774-5783.
[Brueser 2012b] Brueser, A.; Kirchberger, J.; Kloos, M.; Straeter, N.; Schoeneberg, T. Functional linkage of adenine nucleotide binding sites in mammalian muscle 6-phosphofructokinase (2012), J. Biol. Chem., 287, 17546-17553.
[Russell 2010] Russell, P.; Williams, A.; Abbott, A.; Chadwick, J.; Ehya, F.; Flores, R.; Hardamon, C. Effect of lithium salts on lactate dehydrogenase, adenylate kinase, and 1-phosphofructokinase activities (2010), J. Enzyme Inhib. Med. Chem., 25, 551-556.
[Ronimus 2001] Ronimus, R.S.; Kawarabayasi, Y.; Kikuchi, H.; Morgan, H.W. Cloning, expression and characterisation of a Family B ATP-dependent phosphofructokinase activity from the hyperthermophilic crenarachaeon Aeropyrum pernix (2001), FEMS Microbiol. Lett., 202, 85-90.
[Yu 1994] Yu, J.P.; Ladapo, J.; Whitman, W.B. Pathway of glycogen metabolism in Methanococcus maripaludis (1994), J. Bacteriol., 176, 325-332.
[Malina 2014] Malina, A.; Bryant, S.K.; Chang, S.H.; Waldrop, G.L.; Gilman, S.D. Capillary electrophoresis-based assay of phosphofructokinase-1 (2014), Anal. Biochem., 447, 1-5.
[McGresham 2014] McGresham, M.S.; Lovingshimer, M.; Reinhart, G.D. Allosteric regulation in phosphofructokinase from the extreme thermophile Thermus thermophilus (2014), Biochemistry, 53, 270-278.
[Zheng 2017] Zheng, L.; Liu, M.; Sun, J.; Wu, B.; He, B. Sodium ions activated phosphofructokinase leading to enhanced D-lactic acid production by Sporolactobacillus inulinus using sodium hydroxide as a neutralizing agent (2017), Appl. Microbiol. Biotechnol., 101, 3677-3687 .
[Whitaker 2016] Whitaker, A.; Reinhart, G. The effect of introducing small cavities on the allosteric inhibition of phosphofructokinase from Bacillus stearothermophilus (2016), Arch. Biochem. Biophys., 607, 1-6 .
[Kanai 2019a] Kanai, S.; Shimada, T.; Narita, T.; Okabayashi, K. Regulation of canine skeletal muscle phosphofructokinase-1 by adenine nucleotides (2019), Int. J. Appl. Res. Vet. Med., 17, 10-16 .
[Shakir 2020] Shakir, N.; Bibi, T.; Aslam, M.; Rashid, N. Biochemical characterization of a highly active ADP-dependent phosphofructokinase from Thermococcus kodakarensis (2020), J. Biosci. Bioeng., 129, 6-15 .